Kinase: Csf1r (colony stimulating factor 1 receptor)
Organism: Mus musculus
Source: PhosphoSitePlus kinase-substrate dataset
Notation: residue and position, then seven residues on each side, with modifiable residues in lower case

Substrates (1):
- Csf1r (colony stimulating factor 1 receptor): Y721 ssQGVDTyVEMRPVS in PK_Tyr_Ser-Thr (in vivo and in vitro); Y697 DsEGDssykNIHLEK in PK_Tyr_Ser-Thr (in vivo and in vitro); Y974 PLLQPNNyQFC____ (in vitro); Y807 DIMNDSNyVVkGNAR in PK_Tyr_Ser-Thr (in vivo and in vitro); Y921 LERRDQDyANLPSSG (in vitro); Y706 NIHLEKKyVRRDsGF in PK_Tyr_Ser-Thr (in vitro)
